AUTS2+DCAF7+FBRS+PCGF3+PCGF5+RING1+RNF2+RYBP+YAF2
Organism: Homo sapiens
Identifier: complex of P61962_Q06587_Q3KNV8_Q86SE9_Q8IY57_Q8N488_Q8WXX7_Q99496_Q9HAH7

Regulation collected from pathway and interaction resources:
1. Signalling regulators without a cited paper, each inhibits AUTS2+DCAF7+FBRS+PCGF3+PCGF5+RING1+RNF2+RYBP+YAF2: CSNK2A1+CSNK2A2+CSNK2B [KEGG-MEDICUS]

Intercellular roles and location: intracellular